RHEA:45032: hydroxylamine dehydrogenase

Enzyme classification: EC 1.7.2.6, hydroxylamine dehydrogenase
Equation: hydroxylamine + 4 Fe(III)-[cytochrome c] + H2O = 4 Fe(II)-[cytochrome c] + nitrite + 5 H(+)
Left side:
- hydroxylamine: CHEBI:15429; formula H3NO, charge 0; SMILES NO
- H2O [water]: CHEBI:15377; formula H2O, charge 0; SMILES O
- 4 x Fe(III)-[cytochrome c]: GENERIC:14399; reactive part Fe(3+) (CHEBI:29034)
Right side:
- 4 x Fe(II)-[cytochrome c]: GENERIC:10350; reactive part Fe(2+) (CHEBI:29033)
- nitrite: CHEBI:16301; formula NO2, charge -1; SMILES O=N[O-]
- 5 x H(+) [hydron]: CHEBI:15378; formula H, charge 1; SMILES [H+]
Reaction SMILES (left to right): NO.[Fe+3].[Fe+3].[Fe+3].[Fe+3].[H]O[H]>>[Fe+2].[Fe+2].[Fe+2].[Fe+2].O=N[O-].[H+].[H+].[H+].[H+].[H+]
Status: approved, chemically balanced.
Gene Ontology function: GO:0140305 hydroxylamine dehydrogenase activity
Cross-references: MetaCyc HAONITRO-RXN; KEGG R10164

Enzymes curated in Swiss-Prot (2 proteins, 2 organisms):
- Nitrosomonas europaea (strain ATCC 19718 / CIP 103999 / KCTC 2705 / NBRC 14298): hao1, Hydroxylamine oxidoreductase (Q50925; experimental; PMID:24302732, PMID:497235, PMID:6289867)
- Kuenenia stuttgartiensis: Probable nitrite reductase-hydroxylamine oxidoreductase fusion protein (P0DV45; by similarity)

Literature: PMID:5758552, PMID:497235, PMID:18650926
